Caption: Amyloidogenic vs. nonamyloidogenic APP processing, Aβ aggregation and intracellular vs. extracellular Aβ toxicity. a Non-amyloidogenic processing of APP (left) requires the dual proteolysis, first by members of the ADAM (a disintegrin and metalloprotease domain-containing) protein family (mainly, ADAM10 and ADAM17, also called α-secretases) followed by γ-secretase, resulting in release of soluble sAPPα ectodomain, a non-amyloidogenic p3 fragment and APP intracellular domain (AICD). In the amyloidogenic pathway (right), APP is first cleaved by β-secretase BACE1 releasing the sAPPβ ectodomain, followed by γ-secretase processing of the remaining β-CTF giving rise to AICD and Aβ peptide species of slightly different lengths. b Monomeric Aβ species, particularly Aβ42 and Aβ43, have a tendency to aggregate and form structures of higher order. These include toxic soluble Aβ dimers, trimers, oligomers and protofibrils, found both inside and outside of the cells/neurons, as well as more inert insoluble amyloid fibrils, which comprise extracellular APs. c In AD, in addition to their direct effects on synaptic transmission/integrity via binding to synaptic membranes/receptors, toxic Aβ species may also accumulate within dystrophic neurites and aberrant synaptic regions in intracellular compartments, including late endosomal multivesicular bodies (MVB) and autophagic vacuoles (AVs) [, ]. Indicated as well is the hypothesized self-propelling exacerbating influence of excessive Aβ/cholesterol accumulation, disturbed endolysosomal trafficking regulation and/or defective turnover of autophagic vacuoles (AV) in this context. All together, this could lead to aberrant cellular signaling that in turn may induce and propagate excessive tau phosphorylation, accumulation of toxic tau species and related synapto/neurotoxic effects
Paper: Early etiology of Alzheimer’s disease: tipping the balance toward autophagy or endosomal dysfunction?. Aleksandar Peric, et al. Acta Neuropathol. 2015;129(3):363-381. PMC4331606, Fig. 1
Pathway figure: Amyloidogenic vs
